2-Ethyl-5-methyl-3,3-diphenyl-1-pyrroline
KEGG compound C16660
Also called: EMDP

## Properties
  Formula: C19H21N
  Exact mass: 263.1674
  Mol weight: 263.38

## Reactions
  2-Ethylidene-1,5-dimethyl-3,3-diphenylpyrrolidine <=> 2-Ethyl-5-methyl-3,3-diphenyl-1-pyrroline (R08340, EC 1.14.14.-)

## Pathways
  Drug metabolism - cytochrome P450 (map00982)

## Cross-references
  PubChem: 51090984
  ChEBI: 80646
  J-GLOBAL: J769.262E
